EC 2.3.1.81: aminoglycoside 3-N-acetyltransferase (BRENDA) (part 2 of 2)
Reaction: acetyl-CoA + a 2-deoxystreptamine antibiotic = CoA + N3-acetyl-2-deoxystreptamine antibiotic

Protein in Corynebacterium striatum: A9D01_11140;CBE89_03745 (A0A0K2X0F2) (strain isolated from the heel biopsy specimen of an 80-year-old diabetic woman; A9D01_11140;CBE89_03745 (A0A0K2X0F2): gene aac(3)-XI) [Galimand 2015]
Natural substrates and products in Corynebacterium striatum: acetyl-CoA + a 2-deoxystreptamine antibiotic -> CoA + N3-acetyl-2-deoxystreptamine antibiotic [Galimand 2015]; acetyl-CoA + dibekacin -> CoA + N3-acetyldibekacin [Galimand 2015]; acetyl-CoA + kanamycin B -> CoA + N3-acetylkanamycin B [Galimand 2015]
Substrates and products in Corynebacterium striatum: acetyl-CoA + dibekacin -> CoA + N3''-acetyldibekacin [Galimand 2015]; acetyl-CoA + dibekacin -> CoA + N3-acetyldibekacin (product: product identification by high-field NMR) [Galimand 2015]; acetyl-CoA + fortimicin -> CoA + N3-acetylfortimicin [Galimand 2015]; acetyl-CoA + gentamicin C1A -> CoA + N3-acetylgentamicin C1A [Galimand 2015]; acetyl-CoA + kanamycin B -> CoA + N3'-acetylkanamycin B [Galimand 2015]; acetyl-CoA + sisomicin -> CoA + N3-acetylsisomicin [Galimand 2015]; acetyl-CoA + tobramycin -> CoA + N3-acetyltobramycin [Galimand 2015]; the enzyme shows a unique profile of the reaction. No activity with kanamycin A, amikacin, netilmicin, neomycin B, and apramycin [Galimand 2015]
Cofactors in Corynebacterium striatum: acetyl-CoA [Galimand 2015]
Inhibitors (-) in Corynebacterium striatum: strain BM4687 is resistant to gentamicin and tobramycin but susceptible to kanamycin A and amikacin [Galimand 2015]
KM in Corynebacterium striatum: Michaelis-Menten kinetics [Galimand 2015]; 0.0027 mM for acetyl-CoA (pH 6.0, 37°C) [Galimand 2015]; 0.0027 mM for acetyl-CoA (recombinant His-tagged enzyme, pH 6.0, 37°C) [Galimand 2015]; 0.0092 mM for dibekacin (pH 6.0, 37°C) [Galimand 2015]; 0.0092 mM for dibekacin (recombinant His-tagged enzyme, pH 6.0, 37°C) [Galimand 2015]; 0.0138 mM for kanamycin B (pH 6.0, 37°C) [Galimand 2015]; 0.0138 mM for kanamycin B (recombinant His-tagged enzyme, pH 6.0, 37°C) [Galimand 2015]
kcat in Corynebacterium striatum: 0.17 s-1 for dibekacin (pH 6.0, 37°C) [Galimand 2015]; 0.17 s-1 for dibekacin (recombinant His-tagged enzyme, pH 6.0, 37°C) [Galimand 2015]; 0.23 s-1 for kanamycin B (pH 6.0, 37°C) [Galimand 2015]; 0.23 s-1 for kanamycin B (recombinant His-tagged enzyme, pH 6.0, 37°C) [Galimand 2015]; 0.24 s-1 for acetyl-CoA (pH 6.0, 37°C) [Galimand 2015]; 0.24 s-1 for acetyl-CoA (recombinant His-tagged enzyme, pH 6.0, 37°C) [Galimand 2015]
kcat/KM in Corynebacterium striatum: 17 mM-1 s-1 for kanamycin B (pH 6.0, 37°C) [Galimand 2015]; 17 mM-1 s-1 for kanamycin B (recombinant His-tagged enzyme, pH 6.0, 37°C) [Galimand 2015]; 18 mM-1 s-1 for dibekacin (pH 6.0, 37°C) [Galimand 2015]; 18 mM-1 s-1 for dibekacin (recombinant His-tagged enzyme, pH 6.0, 37°C) [Galimand 2015]; 89 mM-1 s-1 for acetyl-CoA (pH 6.0, 37°C) [Galimand 2015]; 89 mM-1 s-1 for acetyl-CoA (recombinant His-tagged enzyme, pH 6.0, 37°C) [Galimand 2015]
Function in Corynebacterium striatum: evolution (aminoglycoside 3-N-acetyltransferases [AAC(3)] are widely distributed in Gram-negative bacteria and are categorized in five types (I, II, III, IV, and VI). To date, only four are identified in the Gram-positive aminoglycoside producers, overview) [Galimand 2015]; physiological function (expression in Escherichia coli confers resistance to gentamicin, tobramycin, sisomicin, dibekacin, and fortimicin, the MICs of kanamycin A, netilmicin, amikacin, apramycin, and neomycin B remaining unchanged) [Galimand 2015]
pH optimum in Corynebacterium striatum: 6 (assay at) [Galimand 2015]
Temperature optimum in Corynebacterium striatum: 37 °C (assay at) [Galimand 2015]
Cloning in Corynebacterium striatum: gne aac(3)-XI, DNA and amino acid sequence determination and analysis, genomic organization, the aac(3)-XI gene is located downstream from a gene for a transposase (TnpCx) and upstream from that for a two-component system sensor kinase, the sequence upstream from aac(3)-XI does not reveal any putative promoter, recombinant expression of His-tagged enzyme in Escherichia coli strains TOP10 and BL21 Star(DE3) [Galimand 2015]
Purification in Corynebacterium striatum: recombinant His-tagged enzyme from Escherichia coli strain BL21 Star(DE3) by nickel affinity chromatography and ultrafiltration [Galimand 2015]
Names used in Corynebacterium striatum: AAC(3)-XI [Galimand 2015]; aminoglycoside 3-N-acetyltransferase type XI [Galimand 2015]

Protein in Enterobacter cloacae: studied in [Kumar 2017]
Substrates and products in Enterobacter cloacae: acetyl-CoA + gentamicin C1 -> CoA + N3'-acetylgentamicin C1 [Kumar 2017]; acetyl-CoA + gentamicin C2 -> CoA + N3'-acetylgentamicin C2 [Kumar 2017]; acetyl-CoA + kanamycin B -> CoA + N3'-acetylkanamycin B [Kumar 2017]; acetyl-CoA + sisomicin -> CoA + N3'-acetyl-sisomicin [Kumar 2017]; acetyl-CoA + tobramycin -> CoA + N3'-acetyltobramycin [Kumar 2017]; binding of aminoglycosides to AAC-VIa is enthalpically favored and entropically disfavored with a net result of favorable Gibbs energy. A net deprotonation of the enzyme, ligand, or both accompanies the formation of binary and ternary complexes. Poor substrates: kanamycn A, ribostamycin, neomycin B [Kumar 2017]
KM in Enterobacter cloacae: 0.002 mM for gentamicin C1 (pH 7.6, 25°C) [Kumar 2017]; 0.003 mM for gentamicin C2 (pH 7.6, 25°C) [Kumar 2017]; 0.015 mM for sisomicin (pH 7.6, 25°C) [Kumar 2017]; 0.0802 mM for kanamycin B (pH 7.6, 25°C) [Kumar 2017]; 0.106 mM for tobramycin (pH 7.6, 25°C) [Kumar 2017]
kcat in Enterobacter cloacae: 9.7 s-1 for gentamicin C1 (pH 7.6, 25°C) [Kumar 2017]; 14.5 s-1 for kanamycin B (pH 7.6, 25°C) [Kumar 2017]; 18.4 s-1 for gentamicin C2 (pH 7.6, 25°C) [Kumar 2017]; 24.5 s-1 for sisomicin (pH 7.6, 25°C) [Kumar 2017]; 43.5 s-1 for tobramycin (pH 7.6, 25°C) [Kumar 2017]
kcat/KM in Enterobacter cloacae: 200 mM-1 s-1 for kanamycin B (pH 7.6, 25°C) [Kumar 2017]; 400 mM-1 s-1 for tobramycin (pH 7.6, 25°C) [Kumar 2017]; 1600 mM-1 s-1 for sisomicin (pH 7.6, 25°C) [Kumar 2017]; 4700 mM-1 s-1 for gentamicin C1 (pH 7.6, 25°C) [Kumar 2017]; 6100 mM-1 s-1 for gentamicin C2 (pH 7.6, 25°C) [Kumar 2017]
Subunits in Enterobacter cloacae: AAC-VIa displays a monomer-dimer equilibrium in the absence of substrates.The dimer formation is concentration-dependent between 5 microM and 100 microM enzyme with more dimeric form appearing at higher concentrations. Binding of ligands shifts the enzyme to monomeric state [Kumar 2017]
Cloning in Enterobacter cloacae: expression in Escherichia coli [Kumar 2017]
Names used in Enterobacter cloacae: AAC-VIa [Kumar 2017]; aminoglycoside N3-acetyltransferase-VIa [Kumar 2017]

Protein in Mycobacterium tuberculosis: eis (P9WFK7) [Garzan 2016, Radhakrishnan 2024]
Substrates and products in Mycobacterium tuberculosis: acetyl-CoA + kanamycin A -> CoA + N3'-acetylkanamycin A [Radhakrishnan 2024]
Inhibitors (-) in Mycobacterium tuberculosis: N-(2-naphthyl)-N-methyl-2,3-dioxo-1,2,3,4-tetrahydro-6-quinoxalinesulfonamide (lacks anti-Mycobacterium tuberculosis activity in the absence of kanamycin in either tested strain) [Garzan 2016]; N-(3-methoxyphenyl)-N-methyl-2,3-dioxo-1,2,3,4-tetrahydro-6-quinoxalinesulfonamide (inhibitor completely overcomes kanamycin resistance in Mycobacterium tuberculosis K204, lacks anti-Mycobacterium tuberculosis activity in the absence of kanamycin in either tested strain) [Garzan 2016]; quercetin [Radhakrishnan 2024]
IC50 in Mycobacterium tuberculosis: 0.00000024 mM for N-(2-naphthyl)-N-methyl-2,3-dioxo-1,2,3,4-tetrahydro-6-quinoxalinesulfonamide (pH 8.0, 25°C) [Garzan 2016]; 0.058 mM for N-(3-methoxyphenyl)-N-methyl-2,3-dioxo-1,2,3,4-tetrahydro-6-quinoxalinesulfonamide (pH 8.0, 25°C) [Garzan 2016]
Function in Mycobacterium tuberculosis: physiological function (acetyltransferase Eis upregulation causes resistance to kanamycin A in Mycobacterium tuberculosis) [Garzan 2016]
Variants in Mycobacterium tuberculosis: C204A (active site mutant) [Garzan 2016]
Crystal structure in Mycobacterium tuberculosis: in complex with inhibitor N-(3-methoxyphenyl)-N-methyl-2,3-dioxo-1,2,3,4-tetrahydro-6-quinoxalinesulfonamide. Inhibitor binds Eis in the AG-binding pocket held by a conformationally malleable region of Eis (residues 28-37) bearing key hydrophobic residues [Garzan 2016]
Cloning in Mycobacterium tuberculosis: expression in Escherichia coli [Radhakrishnan 2024]
Names used in Mycobacterium tuberculosis: Eis [Garzan 2016]; enhanced intracellular survival protein [Radhakrishnan 2024]; N-acetyltransferase Eis [Radhakrishnan 2024]

Protein in Serratia marcescens: studied in [Wolf 1998]
Substrates and products in Serratia marcescens: acetyl-CoA + gentamicin -> CoA + N3'-acetylgentamicin [Wolf 1998]
Localisation in Serratia marcescens: soluble [Wolf 1998]
Post-translational modification in Serratia marcescens: side-chain modification (cleavage of the hexahistidine tag by tobacco etch virus protease) [Wolf 1998]
Molecular weight in Serratia marcescens: 18630 Da (18649 Da predicted from nucleotide sequence, 18630 Da found by mass spectrometry) [Wolf 1998]
Crystal structure in Serratia marcescens: X-ray structure of a recombinant enzyme, expressed in its selenomethionine substituted form, cocrystallization with 5 mM CoA at 4°C and pH: 7.8, crystal cryoprotection achieved with 17% glycerol and 8% 2R,3R-butanediol, active center found by X-ray analysis and model building [Wolf 1998]
Cloning in Serratia marcescens: wild-type and truncated enzymes expressed in Escherichia coli [Wolf 1998]
Names used in Serratia marcescens: aminoglycoside 3-N-acetyltransferase [Wolf 1998]

Protein in Corynebacterium striatum BM4687: A9D01_11140;CBE89_03745 (A0A0K2X0F2) (strain isolated from the heel biopsy specimen of an 80-year-old diabetic woman; A9D01_11140;CBE89_03745 (A0A0K2X0F2): gene aac(3)-XI) [Galimand 2015]
Natural substrates and products in Corynebacterium striatum BM4687: acetyl-CoA + a 2-deoxystreptamine antibiotic -> CoA + N3-acetyl-2-deoxystreptamine antibiotic [Galimand 2015]; acetyl-CoA + dibekacin -> CoA + N3-acetyldibekacin [Galimand 2015]; acetyl-CoA + kanamycin B -> CoA + N3-acetylkanamycin B [Galimand 2015]
Substrates and products in Corynebacterium striatum BM4687: acetyl-CoA + dibekacin -> CoA + N3''-acetyldibekacin [Galimand 2015]; acetyl-CoA + dibekacin -> CoA + N3-acetyldibekacin (product: product identification by high-field NMR) [Galimand 2015]; acetyl-CoA + kanamycin B -> CoA + N3'-acetylkanamycin B [Galimand 2015]; the enzyme shows a unique profile of the reaction. No activity with kanamycin A, amikacin, netilmicin, neomycin B, and apramycin [Galimand 2015]

Protein in Acinetobacter baumannii: aacC2 (P29807) (gene aacC2; diverse clinical isolates, gene aacC2) [Atasoy 2015]
Natural substrates and products in Acinetobacter baumannii: determination of imipenem, meropenem, and gentamicin resistant clinical isolates [Atasoy 2015]
Inhibitors (-) in Acinetobacter baumannii: determination of imipenem, meropenem, and gentamicin resistant clinical isolates [Atasoy 2015]
Function in Acinetobacter baumannii: presence of genes encoding the following aminoglycoside-modifying enzymes: aph (3')-V1, aph (3')-Ia, aac (3)-Ia, aac (3) IIa, aac (6')-Ih, aac (6')-Ib and ant (2')-Ia responsible for resistance in 4 different groups of clinical isolates, overview [Atasoy 2015]
Source tissue in Acinetobacter baumannii: analysis of enzyme expression in several clinical isolates, overview [Atasoy 2015]
Cloning in Acinetobacter baumannii: gene aacC2, genotyping [Atasoy 2015]
Names used in Acinetobacter baumannii: aac3-Ia [Atasoy 2015]; aminoglycoside N(3)-acetyltransferase III (UniProt) [Atasoy 2015]

Protein in Mycobacteroides abscessus: MAB_4532c (B1MKV6) [Ung 2019]
Substrates and products in Mycobacteroides abscessus: acetyl-CoA + kanamycin -> CoA + N3'-acetylkanamycin [Ung 2019]
KM in Mycobacteroides abscessus: 0.0362 mM for acetyl-CoA (25°C, pH not specified in the publication) [Ung 2019]
kcat in Mycobacteroides abscessus: 2.2 s-1 for acetyl-CoA (25°C, pH not specified in the publication) [Ung 2019]
Crystal structure in Mycobacteroides abscessus: structures of apo-enzyme and in complex with acetyl-CoA [Ung 2019]
Cloning in Mycobacteroides abscessus: expression in Escherichia coli [Ung 2019]
Names used in Mycobacteroides abscessus: Eis2 [Ung 2019]; Enhanced in Intracellular Survival [Ung 2019]

Protein in Streptomyces griseus: SS-1198 and SS-1198PR mutant [Ishikawa 2000]; kan (Q54216) [Tsuchizaki 2001]
Substrates and products in Streptomyces griseus: acetyl-CoA + kanamycin -> CoA + N3'-acetylkanamycin [Ishikawa 2000]
Localisation in Streptomyces griseus: soluble [Ishikawa 2000, Tsuchizaki 2001]
Cloning in Streptomyces griseus: plasmid transfer pIJ702 to Streptomyces lividans TK21 [Ishikawa 2000]
Application in Streptomyces griseus: medicine (mutation in the gene promoter affects the transcription level and enhances resistance to antibiotics) [Ishikawa 2000]
Names used in Streptomyces griseus: aminoglycoside 3-N-acetyltransferase [Tsuchizaki 2001]

Protein in Homo sapiens: studied in [Welch 2005]
Inhibitors (-) in Homo sapiens: 3-(dimethylamino)propylamine (0.5 mM, 30% residual activity) [Welch 2005]; N-cyclohexyl-3-(3-dimethylamino-propylamino)-propionamide (0.5 mM, 77% inhibition) [Welch 2005]; N-[2-(3,4-dimethoxyphenyl)-ethyl]-3-(3-dimethylamino-propylamino)-propionamide (0.5 mM, 63% inhibition) [Welch 2005]
Cloning in Homo sapiens: expressed in Escherichia coli [Welch 2005]
Names used in Homo sapiens: AAC(3) [Welch 2005]; aminoglycoside 3-acetyltransferase-IIIb [Welch 2005]

Protein in Streptomyces ribosidificus: rbmI (Q4R0X5) (strain ATCC 21294) [Subba 2005]
Substrates and products in Streptomyces ribosidificus: acetyl-CoA + aminoglycoside-aminocyclitol -> CoA + ? [Subba 2005]
Molecular weight in Streptomyces ribosidificus: 49000 Da (SDS-PAGE) [Subba 2005]
Cloning in Streptomyces ribosidificus: expressed in Escherichia coli [Subba 2005]
Purification in Streptomyces ribosidificus: Ni2+-affinity chromatography [Subba 2005]
Names used in Streptomyces ribosidificus: aminoglycoside 3-N-acetyltransferase [Subba 2005]; RbmI [Subba 2005]

Protein in Escherichia coli R135/C600 / Pseudomonas aeruginosa Travers PST: studied in [Biddlecome 1976]
Substrates and products in Escherichia coli R135/C600 / Pseudomonas aeruginosa Travers PST: acetyl-CoA + gentamicin C1 -> CoA + N3'-acetylgentamicin C1 [Biddlecome 1976]; acetyl-CoA + kanamycin A -> CoA + N3'-acetylkanamycin A [Biddlecome 1976]; acetyl-CoA + sisomicin -> CoA + N3'-acetylsisomicin (best substrate) [Biddlecome 1976]; acetyl-CoA + tobramycin -> CoA + N3'-acetyltobramycin [Biddlecome 1976]; no substrates are amikacin [Biddlecome 1976]

Protein in Escherichia coli JR88: studied in [Bongaerts 1988]
Substrates and products in Escherichia coli JR88: acetyl-CoA + dibekacin -> CoA + N3''-acetyldibekacin [Bongaerts 1988]; acetyl-CoA + gentamicin C1a -> CoA + N3'-acetylgentamicin C1a [Bongaerts 1988]; acetyl-CoA + neomycin B -> CoA + ? [Bongaerts 1988]; acetyl-CoA + netilmicin -> CoA + N3'-acetylnetilmicin (the much higher treshold value for the modification of netilmicin as compared with the one for the modification of sisomicin is due to the 1-N side chain) [Bongaerts 1988]; acetyl-CoA + sisomicin -> CoA + N3'-acetylsisomicin (best substrate) [Bongaerts 1988]

Protein in Escherichia coli BL21(DE3) pLysS: aacC4 (Q306W4) [Magalhaes 2005]
Substrates and products in Escherichia coli BL21(DE3) pLysS: acetyl-CoA + amikacin -> CoA + N3'-acetylamikacin [Magalhaes 2005]; acetyl-CoA + apramycin -> CoA + N3'-acetylapramycin [Magalhaes 2005]; acetyl-CoA + gentamicin -> CoA + N3'-acetylgentamicin [Magalhaes 2005]; acetyl-CoA + kanamycin -> CoA + N3'-acetylkanamycin [Magalhaes 2005]; acetyl-CoA + tobramycin -> CoA + N3'-acetyltobramycin [Magalhaes 2005]

Protein in Arizona sp. / Klebsiella pneumoniae: studied in [Davies 1978]
Substrates and products in Arizona sp. / Klebsiella pneumoniae: acetyl-CoA + apramycin -> CoA + N3'-acetylapramycin (a wide range of antibiotics containing the 2-deoxystreptamine ring can act as acceptors, including gentamicin, kanamycin, tobramycin, neomycin) [Davies 1978]
Localisation in Arizona sp. / Klebsiella pneumoniae: soluble [Davies 1978]
Cloning in Arizona sp. / Klebsiella pneumoniae: expression in Escherichia coli K802N by mating [Davies 1978]
Application in Arizona sp. / Klebsiella pneumoniae: medicine (studies on the novel aminoglycoside antibiotic apramycin) [Davies 1978]

Protein in Saccharophagus degradans: formerly Microbulbifer degradans [Elbourne 2006]
Names used in Saccharophagus degradans: AAC(3) [Elbourne 2006]; AAC(3)-Ig acetyltransferase [Elbourne 2006]; AacC-A7 acetyltransferase [Elbourne 2006]; aminoglycoside 3-N-acetyltransferase [Elbourne 2006]

Protein in Salmonella enterica: serovar Haifa, isolated from feces [Cabrera 2009]
Natural substrates and products in Salmonella enterica: AAC(3)-Id is responsible for the gain of resistance to diverse agents, i.e. gentamicin C1a, gentamicin C1, sisomicin, neomycin, dibekacin, kanamycin, tobramycin, amikacin, netilmicin, apramycin, dactimicin, spectinomycin, streptomycin, lividomycin, and butirosin, in Salmonella enterica serovar Haifa, overview [Cabrera 2009]
Cloning in Salmonella enterica: gene aac(3)-Id, in a class 1 integron [Cabrera 2009]
Names used in Salmonella enterica: AAC(3)-Id [Cabrera 2009]; aminoglycoside acetytransferase [Cabrera 2009]

Protein in Escherichia coli C600: containing R-factor JR88 [Williams 1978]
Substrates and products in Escherichia coli C600: acetyl-CoA + gentamicin C1a -> CoA + N3'-acetylgentamicin C1a [Williams 1978]; acetyl-CoA + sisomicin -> CoA + N3'-acetylsisomicin [Williams 1978]; acetyl-CoA + tobramycin -> CoA + N3'-acetyltobramycin [Williams 1978]

Names used in unnamed organism: 3-N-acetyltransferase [Davies 1978, Ishikawa 2000]; 3-N-aminoglycoside acetyltransferase [Riccio 2003]

Protein in Salmonella enterica subsp. enterica: serovar Kentucky Q6S741 [Levings 2005]
Names used in Salmonella enterica subsp. enterica: 3-N-aminoglycoside acetyltransferase serovar Kentucky [Levings 2005]

Protein in Mycobacteroides abscessus DSM 44196: MAB_4532c (B1MKV6) [Ung 2019]
Substrates and products in Mycobacteroides abscessus DSM 44196: acetyl-CoA + kanamycin -> CoA + N3'-acetylkanamycin [Ung 2019]

Protein in Mycobacterium tuberculosis H37Rv: eis (P9WFK7) [Garzan 2016, Radhakrishnan 2024]
Substrates and products in Mycobacterium tuberculosis H37Rv: acetyl-CoA + kanamycin A -> CoA + N3'-acetylkanamycin A [Radhakrishnan 2024]

References:
[Davies 1978] Davies, J.; O'Connor, S. Enzymatic modification of aminoglycoside antibiotics: 3-N-acetyltransferase with broad specificity that determines resistance to the novel aminoglycoside apramycin (1978), Antimicrob. Agents Chemother., 14, 69-72.
[Wolf 1998] Wolf, E.; Vassilev, A.; Makino, Y.; Sali, A.; Nakatani, Y.; Burley, S.K. Crystal structure of a GCN5-related N-acetyltransferase: Serratia marcescens aminoglycoside 3-N-acetyltransferase (1998), Cell, 94, 439-449.
[Ishikawa 2000] Ishikawa, J.; Sunada, A.; Oyama, R.; Hotta, K. Identification and characterization of the point mutation which affects the transcription level of the chromosomal 3-N-acetyltransferase gene of Streptomyces griseus SS-1198 (2000), Antimicrob. Agents Chemother., 44, 437-440.
[Tsuchizaki 2001] Tsuchizaki, N.; Hamadal, M.; Hotta, K. Rapid characterization by colony direct PCR of distribution specificity in Streptomyces of kan gene encoding a specific aminoglycoside-3-N-acetyltransferase (2001), Actinomycetologica, 15, 23-29.
[Riccio 2003] Riccio, M.L.; Docquier, J.D.; Dell'Amico, E.; Luzzaro, F.; Amicosante, G.; Rossolini, G.M. Novel 3-N-aminoglycoside acetyltransferase gene, aac(3)-Ic, from a Pseudomonas aeruginosa integron (2003), Antimicrob. Agents Chemother., 47, 1746-1748.
[Biddlecome 1976] Biddlecome, S.; Haas, M.; Davies, J.; Rane, D.F.; Daniels, P.J.L. Enzymatic modification of aminoglycoside antibiotics: a new 3-N-acetylating enzyme from a Pseudomonas aeruginosa isolate (1976), Antimicrob. Agents Chemother., 9, 951-955.
[Williams 1978] Williams, J.W.; Northrop, D.B. Kinetic mechanisms of gentamicin acetyltransferase I. Antibiotic-dependent shift from rapid to nonrapid equilibrium random mechanisms (1978), J. Biol. Chem., 253, 5902-5907.
[Bongaerts 1988] Bongaerts, Ger P.A.; Vliegenthart, John S. Effect of aminoglycoside concentration on reaction rates of aminoglycoside-modifying enzymes (1988), Antimicrob. Agents Chemother., 32, 740-746.
[Levings 2005] Levings, R.S.; Partridge, S.R.; Lightfoot, D.; Hall, R.M.; Djordjevic, S.P. New integron-associated gene cassette encoding a 3-N-aminoglycoside acetyltransferase (2005), Antimicrob. Agents Chemother., 49, 1238-1241.
[Elbourne 2006] Elbourne, L.D.; Hall, R.M. Gene cassette encoding a 3-N-aminoglycoside acetyltransferase in a chromosomal integron. Comments (2006), Antimicrob. Agents Chemother., 50, 2270-2271.
[Magalhaes 2005] Magalhaes, M.L.; Blanchard, J.S. The kinetic mechanism of AAC3-IV aminoglycoside acetyltransferase from Escherichia coli (2005), Biochemistry, 44, 16275-16283.
[Welch 2005] Welch, K.T.; Virga, K.G.; Whittemore, N.A.; Oezen, C.; Wright, E.; Brown, C.L.; Lee, R.E.; Serpersu, E.H. Discovery of non-carbohydrate inhibitors of aminoglycoside-modifying enzymes (2005), Bioorg. Med. Chem., 13, 6252-6263.
[Subba 2005] Subba, B.; Kharel, M.K.; Lee, H.C.; Liou, K.; Kim, B.G.; Sohng, J.K. The ribostamycin biosynthetic gene cluster in Streptomyces ribosidificus: comparison with butirosin biosynthesis (2005), Mol. Cell, 20, 90-96.
[Cabrera 2009] Cabrera, R.; Ruiz, J.; Sanchez-Cespedes, J.; Goni, P.; Gomez-Lus, R.; Jimenez de Anta, M.T.; Gascon, J.; Vila, J. Characterization of the enzyme aac(3)-Id in a clinical isolate of Salmonella enterica serovar Haifa causing travelers diarrhea (2009), Enferm. Infecc. Microbiol. Clin., 27, 453-456.
[Galimand 2015] Galimand, M.; Fishovitz, J.; Lambert, T.; Barbe, V.; Zajicek, J.; Mobashery, S.; Courvalin, P. AAC(3)-XI, a new aminoglycoside 3-N-acetyltransferase from Corynebacterium striatum (2015), Antimicrob. Agents Chemother., 59, 5647-5653.
[Atasoy 2015] Atasoy, A.R.; Ciftci, I.H.; Petek, M. Modifying enzymes related aminoglycoside: analyses of resistant Acinetobacter isolates (2015), Int. J. Clin. Exp. Med., 8, 2874-2880.
[Ung 2019] Ung, K.; Alsarraf, H.; Olieric, V.; Kremer, L.; Blaise, M. Crystal structure of the aminoglycosides N-acetyltransferase Eis2 from Mycobacterium abscessus (2019), FEBS J., 286, 4342-4355 .
[Garzan 2016] Garzan, A.; Willby, M.; Green, K.; Gajadeera, C.; Hou, C.; Tsodikov, O.; Posey, J.; Garneau-Tsodikova, S. Sulfonamide-based inhibitors of aminoglycoside acetyltransferase Eis abolish resistance to kanamycin in Mycobacterium tuberculosis (2016), J. Med. Chem., 59, 10619-10628 .
[Kumar 2017] Kumar, P.; Serpersu, E. Thermodynamics of an aminoglycoside modifying enzyme with low substrate promiscuity The aminoglycoside N3 acetyltransferase-VIa (2017), Proteins, 85, 1258-1265 .
[Radhakrishnan 2024] Radhakrishnan, L.; Dani, R.; Navabshan, I.; Jamal, S.; Ahmed, N. Targeting aminoglycoside acetyltransferase activity of Mycobacterium tuberculosis (H37Rv) derived Eis (enhanced intracellular survival) protein with quercetin (2024), Protein J., 43, 12-23.